iECNA114_1301: Oxidative Phosphorylation
Organism: Escherichia coli NA114
49 reactions and 92 genes.
The model file names no subsystems; reactions are grouped by the subsystem or pathway that their identifiers have in BiGG, VMH, KEGG or MetaCyc, so a group may be only a fragment of its pathway.

1. ATP synthase (four protons for one ATP) (periplasm) (ATPS4rpp), EC 3.6.3.14
   ADP [cytosol] + 4 H+ [periplasm] + Phosphate [cytosol] <-> ATP [cytosol] + H2O [cytosol] + 3 H+ [cytosol]
   Genes: ((atpF and atpE and atpB) and (atpC and atpD and atpG and atpA and atpH) and atpI) or ((atpF and atpE and atpB) and (atpC and atpD and atpG and atpA and atpH))

2. Gamma-butyrobetainyl-CoA: carnitine CoA transferase (CRNBTCT), EC 2.8.3.21
   Gamma-butyrobetainyl-CoA + L-Carnitine <-> L-Carnitinyl-CoA + Gamma-butyrobetaine  (cytosol)
   Genes: caiB

3. Carnitine-CoA racemase (CRNCAR), EC 5.1.1
   L-Carnitinyl-CoA <-> D-carnitinyl-CoA  (cytosol)
   Genes: caiD

4. Crotonobetainyl-CoA: carnitine CoA transferase (CRNCBCT), EC 2.8.3.21
   L-Carnitine + Crotonobetainyl-CoA <-> L-Carnitinyl-CoA + Crotonobetaine  (cytosol)
   Genes: caiB

5. Carnityl-CoA dehydratse (CRNCDH), EC 4.2.1.149
   L-Carnitinyl-CoA <-> Crotonobetainyl-CoA + H2O  (cytosol)
   Genes: caiD

6. Crotonobetaine-CoA Ligase (CTBTCAL2)
   ATP + CoA + Crotonobetaine -> ADP + Crotonobetainyl-CoA + Phosphate  (cytosol)
   Genes: caiC

7. Carnitine-CoA Ligase (CRNCAL2)
   ATP + CoA + L-Carnitine -> ADP + L-Carnitinyl-CoA + Phosphate  (cytosol)
   Genes: caiC

8. D-Carnitine-CoA Ligase (CRNDCAL2)
   ATP + CoA + D-Carnitine -> ADP + D-carnitinyl-CoA + Phosphate  (cytosol)
   Genes: caiC

9. Cytochrome oxidase bd (ubiquinol-8: 2 protons) (periplasm) (CYTBDpp)
   2 H+ [cytosol] + 0.5 O2 [cytosol] + Ubiquinol-8 [cytosol] -> H2O [cytosol] + 2 H+ [periplasm] + Ubiquinone-8 [cytosol]
   Genes: (appC and appB) or (cydA and cydB)

10. Cytochrome oxidase bo3 (ubiquinol-8: 4 protons) (periplasm) (CYTBO3_4pp)
   4 H+ [cytosol] + 0.5 O2 [cytosol] + Ubiquinol-8 [cytosol] -> H2O [cytosol] + 4 H+ [periplasm] + Ubiquinone-8 [cytosol]
   Genes: cyoD and cyoC and cyoB and cyoA

11. Formate dehydrogenase (quinone-8) (periplasm) (FDH4pp)
   Formate [periplasm] + 2 H+ [cytosol] + Ubiquinone-8 [cytosol] -> CO2 [periplasm] + H+ [periplasm] + Ubiquinol-8 [cytosol]
   Genes: (fdoI and fdoH and ECNA114_36471) or (ECNA114_3647 and fdnH and fdnI)

12. Glucose dehydrogenase (ubiquinone-8 as acceptor) (periplasm) (GLCDpp)
   D-Glucose [periplasm] + H2O [periplasm] + Ubiquinone-8 [cytosol] -> D-Gluconate [periplasm] + H+ [periplasm] + Ubiquinol-8 [cytosol]
   Genes: ECNA114_0116 or yliI

13. Glycerol-3-phosphate dehydrogenase (ubiquinone-8) (G3PD5)
   Glycerol 3-phosphate + Ubiquinone-8 -> Dihydroxyacetone phosphate + Ubiquinol-8  (cytosol)
   Genes: (glpA and glpB and glpC) or glpD

14. Hydrogenase (ubiquinone-8: 2 protons) (periplasm) (HYD1pp)
   Hydrogen [cytosol] + 2 H+ [cytosol] + Ubiquinone-8 [cytosol] -> 2 H+ [periplasm] + Ubiquinol-8 [cytosol]
   Genes: (hyaA and hyaB and hyaC) or (hybC and hybB and hybA and ECNA114_3080) or (hycG and hycF and hycE and hycD and hycC and hycB)

15. L-Lactate dehydrogenase (ubiquinone) (L_LACD2), EC 1.1.2.3
   L-Lactate + Ubiquinone-8 -> Pyruvate + Ubiquinol-8  (cytosol)
   Genes: lldD or (ykgE and ykgF and ykgG)

16. Pyruvate oxidase (POX)
   H2O + Pyruvate + Ubiquinone-8 -> Acetate + CO2 + Ubiquinol-8  (cytosol)
   Genes: poxB

17. D-lactate dehydrogenase (LDH_D2)
   D-Lactate + Ubiquinone-8 -> Pyruvate + Ubiquinol-8  (cytosol)
   Genes: dld

18. NADH dehydrogenase (ubiquinone-8 & 3 protons) (periplasm) (NADH16pp), EC 1.6.5.3
   4 H+ [cytosol] + NADH [cytosol] + Ubiquinone-8 [cytosol] -> 3 H+ [periplasm] + NAD+ [cytosol] + Ubiquinol-8 [cytosol]
   Genes: nuoN and nuoM and nuoL and nuoK1 and nuoK2 and nuoI and nuoH and nuoG and nuoF and nuoE and nuoC and nuoB and nuoA

19. NADH dehydrogenase (ubiquinone-8 ) (NADH5)
   H+ + NADH + Ubiquinone-8 -> NAD+ + Ubiquinol-8  (cytosol)
   Genes: ndh

20. Nitrate reductase (Ubiquinol-8) (periplasm) (NO3R1pp)
   2 H+ [cytosol] + Nitrate [cytosol] + Ubiquinol-8 [cytosol] -> H2O [cytosol] + 2 H+ [periplasm] + Nitrite [cytosol] + Ubiquinone-8 [cytosol]
   Genes: (narV and narW and narH and narG) or (narG and narH and narJ and narI)

21. Nitrite Reductase (NADH) (NTRIR2x), EC 1.7.1.4, 1.7.1.15
   5 H+ + 3 NADH + Nitrite -> 2 H2O + 3 NAD+ + Ammonium  (cytosol)
   Genes: nirB and nirD

22. NADPH Quinone Reductase (Ubiquinone-8) (NADPHQR2)
   H+ + NADPH + Ubiquinone-8 -> NADP+ + Ubiquinol-8  (cytosol)
   Genes: ECNA114_3112

23. NAD transhydrogenase (NADTRHD), EC 1.6.1.3, 1.6.1.2, 1.6.1.1
   NAD+ + NADPH -> NADH + NADP+  (cytosol)
   Genes: sthA or (ECNA114_1649 and ECNA114_1650)

24. Polyphosphate kinase (PPK)
   ATP + Phosphate <-> ADP + Diphosphate  (cytosol)
   Genes: ppk

25. Polyphosphate kinase (PPK2)
   ATP + Diphosphate <-> ADP + Inorganic triphosphate  (cytosol)
   Genes: ppk

26. Quinol monooxygenase (Ubiquinol-8) (QMO2)
   2 O2 + Ubiquinol-8 -> 2 H+ + 2 Superoxide anion + Ubiquinone-8  (cytosol)
   Genes: ygiN

27. Succinate dehydrogenase (irreversible) (SUCDi)
   Ubiquinone-8 + Succinate -> Fumarate + Ubiquinol-8  (cytosol)
   Genes: sdhC and sdhD and sdhA and sdhB

28. NAD(P) transhydrogenase (periplasm) (THD2pp), EC 1.6.1.1
   2 H+ [periplasm] + NADH [cytosol] + NADP+ [cytosol] -> 2 H+ [cytosol] + NAD+ [cytosol] + NADPH [cytosol]
   Genes: ECNA114_1649 and ECNA114_1650

29. Thioredoxin reductase (NADPH) (TRDR), EC 1.8.1.9, 1.6.4.5
   H+ + NADPH + Oxidized thioredoxin -> NADP+ + Reduced thioredoxin  (cytosol)
   Genes: (trxA and trxB) or (trxB and trxC)

30. Cytochrome oxidase bd (menaquinol-8: 2 protons) (periplasm) (CYTBD2pp)
   2 H+ [cytosol] + Menaquinol 8 [cytosol] + 0.5 O2 [cytosol] -> H2O [cytosol] + 2 H+ [periplasm] + Menaquinone 8 [cytosol]
   Genes: appC and appB

31. Formate Dehydrogenase (menaquinone-8) (periplasm) (FDH5pp)
   Formate [periplasm] + 2 H+ [cytosol] + Menaquinone 8 [cytosol] -> CO2 [periplasm] + H+ [periplasm] + Menaquinol 8 [cytosol]
   Genes: (ECNA114_3647 and fdnH and fdnI) or (fdoI and fdoH and ECNA114_36471)

32. Dimethyl sulfoxide reductase (Menaquinol 8) (DMSOR1)
   Dimethyl sulfoxide + Menaquinol 8 -> Dimethyl sulfide + H2O + Menaquinone 8  (cytosol)
   Genes: ynfE and ynfF1 and dmsB2 and ynfH

33. Glycerol-3-phosphate dehydrogenase (menaquinone-8) (G3PD6)
   Glycerol 3-phosphate + Menaquinone 8 -> Dihydroxyacetone phosphate + Menaquinol 8  (cytosol)
   Genes: glpA and glpB and glpC

34. Nitrate reductase (Menaquinol-8) (periplasm) (NO3R2pp)
   2 H+ [cytosol] + Menaquinol 8 [cytosol] + Nitrate [cytosol] -> H2O [cytosol] + 2 H+ [periplasm] + Menaquinone 8 [cytosol] + Nitrite [cytosol]
   Genes: (narV and narW and narH and narG) or (narG and narH and narJ and narI)

35. Hydrogenase (menaquinone8: 2 protons) (periplasm) (HYD2pp)
   Hydrogen [cytosol] + 2 H+ [cytosol] + Menaquinone 8 [cytosol] -> 2 H+ [periplasm] + Menaquinol 8 [cytosol]
   Genes: (hyaA and hyaB and hyaC) or (hybC and hybB and hybA and ECNA114_3080)

36. Quinol monooxygenase (menaquinol 8) (QMO3)
   Menaquinol 8 + 2 O2 -> 2 H+ + Menaquinone 8 + 2 Superoxide anion  (cytosol)
   Genes: ygiN

37. L-Lactate dehydrogenase (menaquinone) (L_LACD3), EC 1.1.2.3
   L-Lactate + Menaquinone 8 -> Menaquinol 8 + Pyruvate  (cytosol)
   Genes: lldD or (ykgE and ykgF and ykgG)

38. Trimethylamine N-oxide reductase (menaquinol 8) (TMAOR1)
   H+ + Menaquinol 8 + Trimethylamine N-oxide -> H2O + Menaquinone 8 + Trimethylamine  (cytosol)
   Genes: ynfE and ynfF1 and dmsB2 and ynfH

39. NADH dehydrogenase (menaquinone-8 & 0 protons) (NADH10)
   H+ + Menaquinone 8 + NADH -> Menaquinol 8 + NAD+  (cytosol)
   Genes: ndh

40. Trimethylamine N-oxide reductase (menaquinol 8) (periplasm) (TMAOR1pp)
   H+ [periplasm] + Menaquinol 8 [cytosol] + Trimethylamine N-oxide [periplasm] -> H2O [periplasm] + Menaquinone 8 [cytosol] + Trimethylamine [periplasm]
   Genes: torC and torA

41. NADH dehydrogenase (menaquinone-8 & 3 protons) (periplasm) (NADH17pp), EC 1.6.5.3
   4 H+ [cytosol] + Menaquinone 8 [cytosol] + NADH [cytosol] -> 3 H+ [periplasm] + Menaquinol 8 [cytosol] + NAD+ [cytosol]
   Genes: nuoN and nuoM and nuoL and nuoK1 and nuoK2 and nuoI and nuoH and nuoG and nuoF and nuoE and nuoC and nuoB and nuoA

42. Dimethyl sulfoxide reductase (Menaquinol 8) (periplasm) (DMSOR1pp)
   Dimethyl sulfoxide [periplasm] + Menaquinol 8 [cytosol] -> Dimethyl sulfide [periplasm] + H2O [periplasm] + Menaquinone 8 [cytosol]

43. NADPH Quinone Reductase (Menaquinone-8) (NADPHQR3)
   H+ + Menaquinone 8 + NADPH -> Menaquinol 8 + NADP+  (cytosol)
   Genes: ECNA114_3112

44. Glycerol-3-phosphate dehydrogenase (demethylmenaquinone-8) (G3PD7), EC 1.1.99.5
   2-Demethylmenaquinone 8 + Glycerol 3-phosphate -> 2-Demethylmenaquinol 8 + Dihydroxyacetone phosphate  (cytosol)
   Genes: glpA and glpB and glpC

45. Trimethylamine N-oxide reductase (demethylmenaquinol 8) (periplasm) (TMAOR2pp)
   2-Demethylmenaquinol 8 [cytosol] + H+ [periplasm] + Trimethylamine N-oxide [periplasm] -> 2-Demethylmenaquinone 8 [cytosol] + H2O [periplasm] + Trimethylamine [periplasm]
   Genes: torC and torA

46. Hydrogenase (Demethylmenaquinone-8: 2 protons) (periplasm) (HYD3pp), EC 1.18.99.1
   2-Demethylmenaquinone 8 [cytosol] + Hydrogen [cytosol] + 2 H+ [cytosol] -> 2-Demethylmenaquinol 8 [cytosol] + 2 H+ [periplasm]
   Genes: (hyaA and hyaB and hyaC) or (hybC and hybB and hybA and ECNA114_3080)

47. NADH dehydrogenase (demethylmenaquinone-8 & 3 protons) (periplasm) (NADH18pp), EC 1.6.5.3
   2-Demethylmenaquinone 8 [cytosol] + 4 H+ [cytosol] + NADH [cytosol] -> 2-Demethylmenaquinol 8 [cytosol] + 3 H+ [periplasm] + NAD+ [cytosol]
   Genes: nuoN and nuoM and nuoL and nuoK1 and nuoK2 and nuoI and nuoH and nuoG and nuoF and nuoE and nuoC and nuoB and nuoA

48. NADH dehydrogenase (demethylmenaquinone-8 & 0 protons) (NADH9)
   2-Demethylmenaquinone 8 + H+ + NADH -> 2-Demethylmenaquinol 8 + NAD+  (cytosol)
   Genes: ndh

49. NADPH Quinone Reductase (2-Demethylmenaquinone-8) (NADPHQR4)
   2-Demethylmenaquinone 8 + H+ + NADPH -> 2-Demethylmenaquinol 8 + NADP+  (cytosol)
   Genes: ECNA114_3112